An enzyme

Reaction:
  3alpha-hydroxy-5beta-androstane-17-one + NAD+ = 5beta-androstane-3,17-dione + NADH + H+

Reactions in KEGG:
  Etiocholanolone + NAD+ <=> 5beta-Androstane-3,17-dione + NADH + H+ (R04309)

Substrates:
  3alpha-hydroxy-5beta-androstane-17-one; NAD+

Products:
  5beta-androstane-3,17-dione; NADH; H+

Pathways:
  Steroid hormone biosynthesis (map00140)

Name of this enzyme: 3alpha-hydroxy-5beta-androstane-17-one 3alpha-dehydrogenase
EC 1.1.1.152
Class: Oxidoreductases > Acting on the CH-OH group of donors > With NAD+ or NADP+ as acceptor
Systematic name: 3alpha-hydroxy-5beta-steroid:NAD+ 3-oxidoreductase
Also called: etiocholanolone 3alpha-dehydrogenase; etiocholanolone 3alpha-dehydrogenase; 3alpha-hydroxy-5beta-steroid dehydrogenase

History:
  EC 1.1.1.152 created 1972

References:
  Roe CR and Kaplan NO. Purification and substrate specificities of bacterial hydroxysteroid dehydrogenases. Biochemistry 8:5093-103 (1969) PMID:5365796
